RPTOR: pathway-derived functional interactions
Reactome functional interaction network. Organism: Homo sapiens.

RPTOR acts on [activation] CLIP1, FKBP1A, IRS1, RRN3, SREBF1.
RPTOR acts on [catalysis] HSF1.
RPTOR inhibits (-) [inhibition, same complex, same reaction, shared input] AKT1S1.
RPTOR inhibits (-) [inhibition, same complex, shared input] YWHAB.
RPTOR is acted on by [activation, catalysis] AKT1.
RPTOR is acted on by [activation, same complex, same reaction, shared input] RHEB, RRAGA, RRAGB, RRAGC, RRAGD.
RPTOR is acted on by [activation] AKT2, CASTOR1, CASTOR2, SAMTOR, SESN1, SESN2, TSC1, TSC2.
RPTOR is acted on by [catalysis] PRKAA1, PRKAA2, PRKAB1, PRKAB2, PRKAG1, PRKAG2, PRKAG3.
RPTOR is acted on by [expression control, same complex, shared input] YY1.
RPTOR is functionally linked, without direction, to [activation, catalysis, inhibition, same reaction] RPS6KB1.
RPTOR is functionally linked, without direction, to [activation, catalysis, inhibition] EIF4E, EIF4EBP1.
RPTOR is functionally linked, without direction, to [activation, inhibition] DEPDC5, ITFG2, KICS2, KPTN, MIOS, NPRL2, NPRL3, SEC13, SEH1L, SZT2, WDR24, WDR59.
RPTOR is functionally linked, without direction, to [catalysis, inhibition] MAF1.
RPTOR is functionally linked, without direction, to [same complex, same reaction, shared input] LAMTOR1, LAMTOR2, LAMTOR3, LAMTOR4, LAMTOR5, MLST8, MTOR, SLC38A9.
RPTOR is functionally linked, without direction, to [same complex, shared input] ATG101, ATG13, ATP6V0B, ATP6V0C, ATP6V0D1, ATP6V0D2, ATP6V0E1, ATP6V0E2, ATP6V1A, ATP6V1B1, ATP6V1B2, ATP6V1C1, ATP6V1C2, ATP6V1D, ATP6V1E1, ATP6V1E2, ATP6V1F, ATP6V1G1, ATP6V1G2, ATP6V1G3, ATP6V1H, DEPTOR, PML, PPARGC1A, RB1CC1, SFN, TCIRG1, ULK1, ULK2, YWHAE, YWHAG, YWHAH, YWHAQ, YWHAZ.
RPTOR is functionally linked, without direction, to [same reaction] CCNE1, CDK2.